STPG2 (Homo sapiens): relations recorded in Comparative Toxicogenomics Database

STPG2 is affected by Aflatoxin B2 alpha [PMID 30157460]; O-methyleugenol [PMID 32234424]; benzo[a]pyrene [PMID 32234424]; bisphenol A [PMID 31601247]; fulvestrant [PMID 31601247]; lead(0) [PMID 37386098].